Possible Homo sapiens genes, matched automatically to the figure's text: HMGCR, ACLY, ACACA, FASN, MT-CO2

Caption: Metabolism of a macrophage activated by immune signals. Upon activation of TLRs, the cell releases downstream IFN and at the same time, TBK1-IKKε kinases are activated leading to iNOS, Akt and NF-KB activation. This leads to increased glycolysis through activation of HK-II. NO production is also up-regulated from iNOS and blocks generation of ATP by mitochondria, and this also leads in up-regulation of glycolysis in order to produce ATP from pyruvate fermentation. Part of the pyruvate produced by glycolysis is imported to mitochondria where it gets converted to citrate and shuttled to the cytosol and used for fatty acids synthesis required by the cell for its activation. At the same time due to direct signalling by IFN, the mevalonate–sterol pathway is down-regulated. In the arachidonic pathway, COX2 is activated by NF-KB and prostanoids produced by are used as signals in an autocrine and paracrine way to regulate the immune response. Repression arrows indicate specific drug inhibitors. The key differences to note in comparison Fig. are TLR activation alone involving HK-II activation by Akt and that TLR agonist is the activator and not virus. TLR Toll-like receptor, IFN interferon, GLUT glucose transporter, TCA cycle tricarboxylic acid cycle, HK-II hexokinase-II, Akt protein kinase B, NO nitric oxide, NSAIDS non-steroidal anti-inflammatory inhibitory drugs, PPP pentose phosphate pathway
Paper: Infection homeostasis: implications for therapeutic and immune programming of metabolism in controlling infection. Konstantinos Kotzamanis, et al. Med Microbiol Immunol. 2015;204(3):395-407. PMC4439431, F3
Pathway figure: Metabolism of a macrophage activated by immune signals
